Pathway figure: Functional and Therapeutic Significance of Tumor-Associated Macrophages in Colorectal Cancer
Paper: Functional and Therapeutic Significance of Tumor-Associated Macrophages in Colorectal Cancer. Yitong Li, et al. Front Oncol. 2022;12:781233. PMC8847181, F2
Possible Homo sapiens genes, matched automatically to the figure's text: FERMT2, STAT3, FOXQ1, JAK2, TNF, CXCL8, TGFB2, MTOR, RELA, JAK3
Possible Mus musculus genes, matched automatically to the figure's text: Fermt2, Stat3, Foxq1, Jak2, Tnf, Tgfb2, Mtor, Rela, Jak3

Caption: Pathways between TAMs and CRC. The interaction between CRC and TAMs relies on a complex molecular network. Tumor cells release molecules such as IL10 and Succinate, activating STAT3 pathway and PI3K pathway in macrophages. Consequently, pro-tumor cytokines, including IL6, CXCL8, and TGFB2, are secreted out of TAMs and targeted to their receptor on the surface of CRC cells. Specific inhibitors aiming at essential pathway points effectively reverse the pro-tumor process, typically miR-221-3P inhibiting STAT3 pathway by silencing JAK3. Besides, WNT5A and NFKB1 contribute to the network, and each pathway is not independent but interconnected. The secreted pro-tumor cytokines cause the response of JAK2, TNF, and NFKB1, serving CRC. A similar network can be seen both in TAMs and CRC, and suppressors inside it may have a dual function.
